# 3-oxochol-4,22-dien-24-oyl-CoA hydratase (S-form)
KEGG ortholog K28218
Symbol: chsH3
EC: 4.2.1.-

[Reactions catalysed]
* 3-Oxochol-4,22-dien-24-oyl-CoA + H2O <=> (22S)-Hydroxy-3-oxochol-4-en-24-oyl-CoA (R13469)

[Pathways]
* Steroid degradation (map00984)
* Microbial metabolism in diverse environments (map01120)

[Genes in model organisms]
* Mycobacterium tuberculosis H37Rv: hsd4B
